Impact of bile acids on HIF-1 signaling
Bile Acids Repress Hypoxia-Inducible Factor 1 Signaling and Modulate the Airway Immune Response. Claire Legendre, et al. Infect Immun. 2014 Sep;82(9):3531-3541. PMC4187831, F8

Impact of bile acids on HIF-1 signaling. GER-associated bile aspiration frequently occurs in patients with CF, leading to the presence of physiologically active concentrations of BAs in the lower respiratory tract of these patients. Although aspirated BAs are known to modulate components of the immune response, the host regulators underpinning this remain largely unknown. In this study, we demonstrate that (i) BAs and particularly unconjugated CDCA and DCA destabilize HIF-1α protein levels through the 26S proteasome machinery via the PHD pathway. Moreover, we demonstrate that (ii) CDCA represses the HIF-1α protein induced upon infection with P. aeruginosa, one of the main pathogens associated with CF disease. Finally, we show that (iii) CDCA modulates the proinflammatory cytokine gene expression profile under basal conditions and in response to infection. These findings are highly significant in light of two recent reports showing that BAs influence respiratory pathogens toward a chronic lifestyle () and that the P. aeruginosa PQS signal molecule, triggered by bile, can also directly repress HIF-1α protein (). Therefore, (iv) bile aspiration and PQS may adversely impact the immune response through dual or synergistic repression of HIF-1α. Taken together, repression of HIF-1 signaling by BAs and/or PQS and the resultant perturbation of the cytokine profile may have a significant effect on the progression of CF disease by promoting and/or maintaining infections.

Text mining of the figure suggests these Homo sapiens genes: HIF1A, EPAS1, ARNT, HIF3A, ARNT2
